FGF signaling pathway (D. melanogaster) ( FGF signaling pathway )

Organism: Drosophila melanogaster
Source: INOH (Pathway Commons 12) MI0035555; GO: fibroblast growth factor receptor signaling pathway (GO:0008543)

Sub-pathways:
- FGF signaling pathway (D. melanogaster tracheal cells) ( FGF signaling pathway )
- FGF signaling pathway (D. melanogaster mesoderm cells) ( FGF signaling pathway )

References, PMID: 15634694, 19189950, 15082772, 15863031, 16326394, 15261649

Participating genes (sub-pathways included) (14): Dsor1, Raf, Ras85D, Sos, bnl, bs, btl, csw, htl, pnt, pyr, rl, stumps, ths
Homo sapiens genes: IGS_0000028, IGS_0000040, IMR_0003029, SFN, YWHAB, YWHAE, YWHAG, YWHAH, YWHAQ, YWHAZ